MNXR175904: RXN-11077.c

Reaction: UDP + beta-D-Galf-(1->6)-beta-D-Galf-(1->5)-beta-D-Galf-rhamnosyl-N-acetyl-glucosaminyl-decaprenyl diphosphate = UDP-alpha-D-galactofuranose + a galactofuran ending with a galactofuranosyl (1->5) linkage
Not balanced or not checked.
Compounds:
- UDP (MNXM1102128; chebi:58223), C9H11N2O12P2, charge -3, SMILES O=C1C=CN([C@@H]2O[C@H](COP(=O)([O-])OP(=O)([O-])[O-])[C@@H](O)[C@H]2O)C(=O)N1
- beta-D-Galf-(1->6)-beta-D-Galf-(1->5)-beta-D-Galf-rhamnosyl-N-acetyl-glucosaminyl-decaprenyl diphosphate (MNXM114061; metacycM:CPD-12031), C82H135NO31P2, charge -2, SMILES CC(=O)N[C@H]1[C@H](OP(=O)([O-])OP(=O)([O-])OC/C=C(/C)CC/C=C(/C)CC/C=C(/C)CC/C=C(/C)CC/C=C(/C)CC/C=C(/C)CC/C=C(/C)CC/C=C(/C)CC/C=C(\C)CCC=C(C)C)O[C@H](CO)[C@@H](O[C@@H]2O[C@@H](C)[C@H](O[C@@H]3OC([C@@H](CO)O[C@@H]4OC([C@H](O)CO[C@@H]5OC([C@H](O)CO)[C@H](O)[C@H]5O)[C@H](O)[C@H]4O)[C@H](O)[C@H]3O)[C@@H](O)[C@H]2O)[C@@H]1O
- UDP-alpha-D-galactofuranose (MNXM1102185; chebi:66915), C15H22N2O17P2, charge -2, SMILES O=C1C=CN([C@@H]2O[C@H](COP(=O)([O-])OP(=O)([O-])O[C@H]3O[C@@H]([C@H](O)CO)[C@H](O)[C@H]3O)[C@@H](O)[C@H]2O)C(=O)N1
- a galactofuran ending with a galactofuranosyl (1->5) linkage (MNXM338666; metacycM:1-5-Galactofuran), C88H144NO36P2*, charge -2, SMILES [*]O[C@H](CO)[C@@H]1O[C@@H](O[C@H](CO)[C@@H]2O[C@@H](O[C@H](CO)[C@@H]3O[C@@H](O[C@H](CO)[C@@H]4O[C@@H](O[C@@H]5[C@@H](O)[C@@H](O)[C@H](O[C@H]6[C@H](O)[C@@H](CO)O[C@H](OP(=O)([O-])OP(=O)([O-])OC/C=C(/C)CC/C=C(/C)CC/C=C(/C)CC/C=C(/C)CC/C=C(/C)CC/C=C(/C)CC/C=C(/C)CC/C=C(/C)CC/C=C(\C)CCC=C(C)C)[C@@H]6NC(C)=O)O[C@H]5C)[C@H](O)[C@H]4O)[C@H](O)[C@H]3O)[C@H](O)[C@H]2O)[C@H](O)[C@H]1O
EC numbers: 2.4.1.-

The same reaction in each source database:
- ModelSEED rxn21376 (RXN-11077.c): UDP-D-galacto-1,4-furanose + 1-5-Galactofuran = UDP + 1-6-Galactofuran
